methanol dehydrogenase
Rhea reaction RHEA:19401

Enzyme classification: EC 1.1.1.244, methanol dehydrogenase
Equation: methanol + NAD(+) = formaldehyde + NADH + H(+)
Participants:
- methanol: CHEBI:17790; formula CH4O, charge 0; SMILES CO
- NAD(+) [NAD(1−)]: CHEBI:57540; formula C21H26N7O14P2, charge -1; SMILES NC(=O)c1ccc[n+]([C@@H]2O[C@H](COP(=O)([O-])OP(=O)([O-])OC[C@H]3O[C@@H](n4cnc5c(N)ncnc54)[C@H](O)[C@@H]3O)[C@@H](O)[C@H]2O)c1
- formaldehyde: CHEBI:16842; formula CH2O, charge 0; SMILES C=O
- NADH [NADH(2−)]: CHEBI:57945; formula C21H27N7O14P2, charge -2; SMILES NC(=O)C1=CN([C@@H]2O[C@H](COP(=O)([O-])OP(=O)([O-])OC[C@H]3O[C@@H](n4cnc5c(N)ncnc54)[C@H](O)[C@@H]3O)[C@@H](O)[C@H]2O)C=CC1
- H(+) [hydron]: CHEBI:15378; formula H, charge 1; SMILES [H+]
Reaction SMILES (left to right): CO.NC(=O)C1=CC=C[N+]([C@@H]2O[C@H](COP(=O)([O-])OP(=O)([O-])OC[C@H]3O[C@@H](N4C=NC5=C4N=CN=C5N)[C@H](O)[C@@H]3O)[C@@H](O)[C@H]2O)=C1>>[H]C([H])=O.NC(=O)C1=CN([C@@H]2O[C@H](COP(=O)([O-])OP(=O)([O-])OC[C@H]3O[C@@H](N4C=NC5=C4N=CN=C5N)[C@H](O)[C@@H]3O)[C@@H](O)[C@H]2O)C=CC1.[H+]
Status: approved, chemically balanced.
Gene Ontology function: GO:0050093 methanol dehydrogenase (NAD+) activity
Cross-references: MetaCyc METHANOL-DEHYDROGENASE-RXN; KEGG R00605
Specific form of: a primary alcohol + NAD(+) = an aldehyde + NADH + H(+) (RHEA:10736)

Enzymes curated in Swiss-Prot (6 proteins, 4 organisms):
- Bacillus methanolicus: mdh, NAD-dependent methanol dehydrogenase (P31005; experimental; PMID:12089158, PMID:12351635, PMID:1995643, PMID:2673121)
- Homo sapiens (Human): ADH1B, Alcohol dehydrogenase 1B (P00325; physiological direction left-to-right; experimental; PMID:6342669); ADH1C, Alcohol dehydrogenase 1C (P00326; physiological direction left-to-right; experimental; PMID:6342669)
- Pan troglodytes (Chimpanzee): ADH1B, Alcohol dehydrogenase 1B (Q5R1W2; physiological direction left-to-right; by similarity)
- Papio hamadryas (Hamadryas baboon): ADH1C, Alcohol dehydrogenase 1C (O97959; physiological direction left-to-right; by similarity); ADH1B, Alcohol dehydrogenase 1B (P14139; physiological direction left-to-right; by similarity)

Literature: PMID:12351635, PMID:1995643, PMID:9119008, PMID:2673121, PMID:12089158
